Lipoprotein biosynthesis (signal peptide cleavage) in Xanthomonas campestris pv. campestris (strain 8004)

Class: Protein modification

Member: Lipoprotein signal peptidase, gene lspA (XC_3086), UniProt Q4US41, EC 3.4.23.36
  Release of signal peptides from bacterial membrane prolipoproteins. Hydrolyzes -Xaa-Yaa-Zaa-|-(S,diacylglyceryl)Cys-, in which Xaa is hydrophobic (preferably Leu), and Yaa (Ala or Ser) and Zaa (Gly or Ala) have small, neutral side chains.
  Location: Cell inner membrane; Multi-pass membrane protein
  Function: This protein specifically catalyzes the removal of signal peptides from prolipoproteins.
  Evidence for the pathway: by sequence model
